Ndufs6 mouse PMID:33323934
Organism: Mus musculus
Type: Gene Ontology causal activity model
Gene products: Ndufs6

Activities:
1. activity of Ndufs6 [mutant phenotype: PMID 33323934]
   occurs in: mesenchymal cell [PMID 33323934]
   is causally upstream of or within stem cell division [mutant phenotype: PMID 33323934]
2. activity of Ndufs6 [mutant phenotype: PMID 33323934]
   occurs in: mesenchymal stem cell [PMID 33323934]
   is causally upstream of or within reactive oxygen species metabolic process [mutant phenotype: PMID 33323934]
3. activity of Ndufs6 [mutant phenotype: PMID 33323934]
   occurs in: intracellular anatomical structure [PMID 33323934]
   is causally upstream of or within reactive oxygen species metabolic process [mutant phenotype: PMID 33323934]
4. activity of Ndufs6 [mutant phenotype: PMID 33323934]
   occurs in: mitochondrion [PMID 33323934]
   is causally upstream of or within reactive oxygen species metabolic process [mutant phenotype: PMID 33323934]
5. activity of Ndufs6 [mutant phenotype: PMID 33323934]
   is causally upstream of or within mesenchymal stem cell differentiation [mutant phenotype: PMID 33323934]
6. activity of Ndufs6 [direct assay, mutant phenotype: PMID 33323934]
   is causally upstream of or within cellular senescence [direct assay, mutant phenotype: PMID 33323934]
7. activity of Ndufs6 [mutant phenotype: PMID 33323934]
   is causally upstream of or within gene expression [mutant phenotype: PMID 33323934]
8. activity of Ndufs6 [direct assay, mutant phenotype: PMID 33323934]
   is causally upstream of or within mesenchymal stem cell proliferation [direct assay, mutant phenotype: PMID 33323934]
9. activity of Ndufs6 [mutant phenotype: PMID 33323934]
   is causally upstream of or within regulation of mitochondrial membrane potential [mutant phenotype: PMID 33323934]